Gene cluster studied by experiment.
Organism: Bacteroides thetaiotaomicron
Genome: AE015928.1, 557455-572833
Loci: BT_0455-BT_0461
Evidence: expression of recombinant proteins, RNA-Seq, differential gene expression
PMID: 31160824

Genes in order:

BT_0455, 1-1635 (+): CAZyme, CBM93 + GH33
BT_0456, 1632-3644 (+): CAZyme, GH20
BT_0457, 3656-5734 (+): CAZyme, CE3 + CE20
BT_0458, 5812-8406 (+): CAZyme, GH2
BT_0459, 8445-10769 (+): CAZyme, GH20 + CBM32
BT_0460, 10769-12844 (+): CAZyme, GH20
BT_0461, 12860-15379 (+): CAZyme, GH2

The entry described above is host glycan degradation locus of Bacteroides thetaiotaomicron (PUL0115).